Relations of Homo sapiens CCDC28B in Comparative Toxicogenomics Database, through Pathway Commons
Gene-to-gene relations here were derived automatically, often by joining two papers through a shared chemical. They need not mean that one gene acts on the other.

CCDC28B has its expression controlled by INS [PMID 28628672].
CCDC28B is affected by 2-methylcholine [PMID 21179406]; 3-isobutyl-1-methyl-7H-xanthine [PMID 28628672]; 5-aza-2'-deoxycytidine [PMID 23300844]; FR900359 [PMID 37730182]; Resveratrol [PMID 23557933]; aristolochic acid A [PMID 33212167]; arsenite(3-) [PMID 23974009]; bisphenol A [PMID 28628672, 31601247]; butanal [PMID 26079696]; carbamazepine [PMID 25979313]; cisplatin [PMID 23300844, 27392435]; cyclosporin A [PMID 19770486, 27989131]; dexamethasone [PMID 28628672]; diazinon [PMID 22964155]; doxorubicin [PMID 29803840]; hydroquinone O-beta-D-glucopyranoside [PMID 17103032]; indometacin [PMID 28628672]; methyl methanesulfonate [PMID 23649840]; propanal [PMID 26079696]; sulforaphane [PMID 31838189]; sunitinib [PMID 31533062]; trichostatin A [PMID 24935251].